ansR regulon
Bacillus subtilis 168, SubtiWiki

transcriptional regulator (Xre family)

Regulator gene: transcriptional regulator of ansAB (Xre family)
Locus: BSU_23590

Repressed targets (5):
Operon ansA-ansB
  - ansA (BSU_23580), L-asparaginase: transcription repression
  - ansB (BSU_23570), L-aspartase: transcription repression
Operon mleN-mleA
  - mleN (BSU_23560), malate-H+/Na+-lactate antiporter: transcription repression
  - mleA (BSU_23550), NAD+-dependent malate dehydrogenase: transcription repression
- ansR (BSU_23590), transcriptional regulator (Xre family): negative autoregulation
